PathWhiz transport with no transporter recorded (Rattus norvegicus)

PE(18:2(9Z,12Z)/22:2(13Z,16Z)): Endoplasmic Reticulum Membrane <=> Mitochondrial Inner Membrane
PS(18:2(9Z,12Z)/22:4(7Z,10Z,13Z,16Z)): Endoplasmic Reticulum Membrane => Mitochondrial Inner Membrane
PE(18:2(9Z,12Z)/22:4(7Z,10Z,13Z,16Z)): Endoplasmic Reticulum Membrane <=> Mitochondrial Inner Membrane
PS(18:2(9Z,12Z)/22:5(4Z,7Z,10Z,13Z,16Z)): Endoplasmic Reticulum Membrane => Mitochondrial Inner Membrane
PE(18:2(9Z,12Z)/22:5(4Z,7Z,10Z,13Z,16Z)): Endoplasmic Reticulum Membrane <=> Mitochondrial Inner Membrane
PS(18:2(9Z,12Z)/22:5(7Z,10Z,13Z,16Z,19Z)): Endoplasmic Reticulum Membrane => Mitochondrial Inner Membrane
PE(18:2(9Z,12Z)/22:5(7Z,10Z,13Z,16Z,19Z)): Endoplasmic Reticulum Membrane <=> Mitochondrial Inner Membrane
PS(18:2(9Z,12Z)/22:6(4Z,7Z,10Z,13Z,16Z,19Z)): Endoplasmic Reticulum Membrane => Mitochondrial Inner Membrane
PE(18:2(9Z,12Z)/22:6(4Z,7Z,10Z,13Z,16Z,19Z)): Endoplasmic Reticulum Membrane <=> Mitochondrial Inner Membrane
PS(18:2(9Z,12Z)/24:0): Endoplasmic Reticulum Membrane => Mitochondrial Inner Membrane
PE(18:2(9Z,12Z)/24:0): Endoplasmic Reticulum Membrane <=> Mitochondrial Inner Membrane
PS(18:2(9Z,12Z)/24:1(15Z)): Endoplasmic Reticulum Membrane => Mitochondrial Inner Membrane
PE(18:2(9Z,12Z)/24:1(15Z)): Endoplasmic Reticulum Membrane <=> Mitochondrial Inner Membrane
PS(18:3(6Z,9Z,12Z)/18:3(6Z,9Z,12Z)): Endoplasmic Reticulum Membrane => Mitochondrial Inner Membrane
PE(18:3(6Z,9Z,12Z)/18:3(6Z,9Z,12Z)): Endoplasmic Reticulum Membrane <=> Mitochondrial Inner Membrane
PS(18:3(6Z,9Z,12Z)/18:3(9Z,12Z,15Z)): Endoplasmic Reticulum Membrane => Mitochondrial Inner Membrane
PE(18:3(6Z,9Z,12Z)/18:3(9Z,12Z,15Z)): Endoplasmic Reticulum Membrane <=> Mitochondrial Inner Membrane
PS(18:3(6Z,9Z,12Z)/18:4(6Z,9Z,12Z,15Z)): Endoplasmic Reticulum Membrane => Mitochondrial Inner Membrane
PE(18:3(6Z,9Z,12Z)/18:4(6Z,9Z,12Z,15Z)): Endoplasmic Reticulum Membrane <=> Mitochondrial Inner Membrane
PS(18:3(6Z,9Z,12Z)/20:0): Endoplasmic Reticulum Membrane => Mitochondrial Inner Membrane
PE(18:3(6Z,9Z,12Z)/20:0): Endoplasmic Reticulum Membrane <=> Mitochondrial Inner Membrane
PS(18:3(6Z,9Z,12Z)/20:1(11Z)): Endoplasmic Reticulum Membrane => Mitochondrial Inner Membrane
PE(18:3(6Z,9Z,12Z)/20:1(11Z)): Endoplasmic Reticulum Membrane <=> Mitochondrial Inner Membrane
PS(18:3(6Z,9Z,12Z)/20:2(11Z,14Z)): Endoplasmic Reticulum Membrane => Mitochondrial Inner Membrane
PE(18:3(6Z,9Z,12Z)/20:2(11Z,14Z)): Endoplasmic Reticulum Membrane <=> Mitochondrial Inner Membrane
PS(18:3(6Z,9Z,12Z)/20:3(5Z,8Z,11Z)): Endoplasmic Reticulum Membrane => Mitochondrial Inner Membrane
PE(18:3(6Z,9Z,12Z)/20:3(5Z,8Z,11Z)): Endoplasmic Reticulum Membrane <=> Mitochondrial Inner Membrane
PS(18:3(6Z,9Z,12Z)/20:3(8Z,11Z,14Z)): Endoplasmic Reticulum Membrane => Mitochondrial Inner Membrane
PE(18:3(6Z,9Z,12Z)/20:3(8Z,11Z,14Z)): Endoplasmic Reticulum Membrane <=> Mitochondrial Inner Membrane
PS(18:3(6Z,9Z,12Z)/20:4(5Z,8Z,11Z,14Z)): Endoplasmic Reticulum Membrane => Mitochondrial Inner Membrane
PE(18:3(6Z,9Z,12Z)/20:4(5Z,8Z,11Z,14Z)): Endoplasmic Reticulum Membrane <=> Mitochondrial Inner Membrane
PS(18:3(6Z,9Z,12Z)/20:4(8Z,11Z,14Z,17Z)): Endoplasmic Reticulum Membrane => Mitochondrial Inner Membrane
PE(18:3(6Z,9Z,12Z)/20:4(8Z,11Z,14Z,17Z)): Endoplasmic Reticulum Membrane <=> Mitochondrial Inner Membrane
PS(18:3(6Z,9Z,12Z)/20:5(5Z,8Z,11Z,14Z,17Z)): Endoplasmic Reticulum Membrane => Mitochondrial Inner Membrane
PE(18:3(6Z,9Z,12Z)/20:5(5Z,8Z,11Z,14Z,17Z)): Endoplasmic Reticulum Membrane <=> Mitochondrial Inner Membrane
PS(18:3(6Z,9Z,12Z)/22:0): Endoplasmic Reticulum Membrane => Mitochondrial Inner Membrane
PE(18:3(6Z,9Z,12Z)/22:0): Endoplasmic Reticulum Membrane <=> Mitochondrial Inner Membrane
PS(18:3(6Z,9Z,12Z)/22:1(13Z)): Endoplasmic Reticulum Membrane => Mitochondrial Inner Membrane
PE(18:3(6Z,9Z,12Z)/22:1(13Z)): Endoplasmic Reticulum Membrane <=> Mitochondrial Inner Membrane
PS(18:3(6Z,9Z,12Z)/22:2(13Z,16Z)): Endoplasmic Reticulum Membrane => Mitochondrial Inner Membrane
PE(18:3(6Z,9Z,12Z)/22:2(13Z,16Z)): Endoplasmic Reticulum Membrane <=> Mitochondrial Inner Membrane
PS(18:3(6Z,9Z,12Z)/22:4(7Z,10Z,13Z,16Z)): Endoplasmic Reticulum Membrane => Mitochondrial Inner Membrane
PE(18:3(6Z,9Z,12Z)/22:4(7Z,10Z,13Z,16Z)): Endoplasmic Reticulum Membrane <=> Mitochondrial Inner Membrane
PS(18:3(6Z,9Z,12Z)/22:5(4Z,7Z,10Z,13Z,16Z)): Endoplasmic Reticulum Membrane => Mitochondrial Inner Membrane
PE(18:3(6Z,9Z,12Z)/22:5(4Z,7Z,10Z,13Z,16Z)): Endoplasmic Reticulum Membrane <=> Mitochondrial Inner Membrane
PS(18:3(6Z,9Z,12Z)/22:5(7Z,10Z,13Z,16Z,19Z)): Endoplasmic Reticulum Membrane => Mitochondrial Inner Membrane
PE(18:3(6Z,9Z,12Z)/22:5(7Z,10Z,13Z,16Z,19Z)): Endoplasmic Reticulum Membrane <=> Mitochondrial Inner Membrane
PS(18:3(6Z,9Z,12Z)/22:6(4Z,7Z,10Z,13Z,16Z,19Z)): Endoplasmic Reticulum Membrane => Mitochondrial Inner Membrane
PE(18:3(6Z,9Z,12Z)/22:6(4Z,7Z,10Z,13Z,16Z,19Z)): Endoplasmic Reticulum Membrane <=> Mitochondrial Inner Membrane
PS(18:3(6Z,9Z,12Z)/24:0): Endoplasmic Reticulum Membrane => Mitochondrial Inner Membrane
PE(18:3(6Z,9Z,12Z)/24:0): Endoplasmic Reticulum Membrane <=> Mitochondrial Inner Membrane
PS(18:3(6Z,9Z,12Z)/24:1(15Z)): Endoplasmic Reticulum Membrane => Mitochondrial Inner Membrane
PE(18:3(6Z,9Z,12Z)/24:1(15Z)): Endoplasmic Reticulum Membrane <=> Mitochondrial Inner Membrane
PS(18:3(9Z,12Z,15Z)/18:3(9Z,12Z,15Z)): Endoplasmic Reticulum Membrane => Mitochondrial Inner Membrane
PE(18:3(9Z,12Z,15Z)/18:3(9Z,12Z,15Z)): Endoplasmic Reticulum Membrane <=> Mitochondrial Inner Membrane
PS(18:3(9Z,12Z,15Z)/18:4(6Z,9Z,12Z,15Z)): Endoplasmic Reticulum Membrane => Mitochondrial Inner Membrane
PE(18:3(9Z,12Z,15Z)/18:4(6Z,9Z,12Z,15Z)): Endoplasmic Reticulum Membrane <=> Mitochondrial Inner Membrane
PS(18:3(9Z,12Z,15Z)/20:0): Endoplasmic Reticulum Membrane => Mitochondrial Inner Membrane
PE(18:3(9Z,12Z,15Z)/20:0): Endoplasmic Reticulum Membrane <=> Mitochondrial Inner Membrane
PS(18:3(9Z,12Z,15Z)/20:1(11Z)): Endoplasmic Reticulum Membrane => Mitochondrial Inner Membrane
PE(18:3(9Z,12Z,15Z)/20:1(11Z)): Endoplasmic Reticulum Membrane <=> Mitochondrial Inner Membrane
PS(18:3(9Z,12Z,15Z)/20:2(11Z,14Z)): Endoplasmic Reticulum Membrane => Mitochondrial Inner Membrane
PE(18:3(9Z,12Z,15Z)/20:2(11Z,14Z)): Endoplasmic Reticulum Membrane <=> Mitochondrial Inner Membrane
PS(18:3(9Z,12Z,15Z)/20:3(5Z,8Z,11Z)): Endoplasmic Reticulum Membrane => Mitochondrial Inner Membrane
PE(18:3(9Z,12Z,15Z)/20:3(5Z,8Z,11Z)): Endoplasmic Reticulum Membrane <=> Mitochondrial Inner Membrane
PS(18:3(9Z,12Z,15Z)/20:3(8Z,11Z,14Z)): Endoplasmic Reticulum Membrane => Mitochondrial Inner Membrane
PE(18:3(9Z,12Z,15Z)/20:3(8Z,11Z,14Z)): Endoplasmic Reticulum Membrane <=> Mitochondrial Inner Membrane
PS(18:3(9Z,12Z,15Z)/20:4(5Z,8Z,11Z,14Z)): Endoplasmic Reticulum Membrane => Mitochondrial Inner Membrane
PE(18:3(9Z,12Z,15Z)/20:4(5Z,8Z,11Z,14Z)): Endoplasmic Reticulum Membrane <=> Mitochondrial Inner Membrane
PS(18:3(9Z,12Z,15Z)/20:4(8Z,11Z,14Z,17Z)): Endoplasmic Reticulum Membrane => Mitochondrial Inner Membrane
PE(18:3(9Z,12Z,15Z)/20:4(8Z,11Z,14Z,17Z)): Endoplasmic Reticulum Membrane <=> Mitochondrial Inner Membrane
PS(18:3(9Z,12Z,15Z)/20:5(5Z,8Z,11Z,14Z,17Z)): Endoplasmic Reticulum Membrane => Mitochondrial Inner Membrane
PE(18:3(9Z,12Z,15Z)/20:5(5Z,8Z,11Z,14Z,17Z)): Endoplasmic Reticulum Membrane <=> Mitochondrial Inner Membrane
PS(18:3(9Z,12Z,15Z)/22:0): Endoplasmic Reticulum Membrane => Mitochondrial Inner Membrane
PE(18:3(9Z,12Z,15Z)/22:0): Endoplasmic Reticulum Membrane <=> Mitochondrial Inner Membrane
PS(18:3(9Z,12Z,15Z)/22:1(13Z)): Endoplasmic Reticulum Membrane => Mitochondrial Inner Membrane
PE(18:3(9Z,12Z,15Z)/22:1(13Z)): Endoplasmic Reticulum Membrane <=> Mitochondrial Inner Membrane
PS(18:3(9Z,12Z,15Z)/22:2(13Z,16Z)): Endoplasmic Reticulum Membrane => Mitochondrial Inner Membrane
PE(18:3(9Z,12Z,15Z)/22:2(13Z,16Z)): Endoplasmic Reticulum Membrane <=> Mitochondrial Inner Membrane
PS(18:3(9Z,12Z,15Z)/22:4(7Z,10Z,13Z,16Z)): Endoplasmic Reticulum Membrane => Mitochondrial Inner Membrane
PE(18:3(9Z,12Z,15Z)/22:4(7Z,10Z,13Z,16Z)): Endoplasmic Reticulum Membrane <=> Mitochondrial Inner Membrane
PS(18:3(9Z,12Z,15Z)/22:5(4Z,7Z,10Z,13Z,16Z)): Endoplasmic Reticulum Membrane => Mitochondrial Inner Membrane
PE(18:3(9Z,12Z,15Z)/22:5(4Z,7Z,10Z,13Z,16Z)): Endoplasmic Reticulum Membrane <=> Mitochondrial Inner Membrane
PS(18:3(9Z,12Z,15Z)/22:5(7Z,10Z,13Z,16Z,19Z)): Endoplasmic Reticulum Membrane => Mitochondrial Inner Membrane
PE(18:3(9Z,12Z,15Z)/22:5(7Z,10Z,13Z,16Z,19Z)): Endoplasmic Reticulum Membrane <=> Mitochondrial Inner Membrane
PS(18:3(9Z,12Z,15Z)/22:6(4Z,7Z,10Z,13Z,16Z,19Z)): Endoplasmic Reticulum Membrane => Mitochondrial Inner Membrane
PE(18:3(9Z,12Z,15Z)/22:6(4Z,7Z,10Z,13Z,16Z,19Z)): Endoplasmic Reticulum Membrane <=> Mitochondrial Inner Membrane
PS(18:3(9Z,12Z,15Z)/24:0): Endoplasmic Reticulum Membrane => Mitochondrial Inner Membrane